# yfmT to yfmS operon

Organism: Bacillus subtilis 168
Source: SubtiWiki

Genes in order:
1. yfmT (BSU_07350): vanillin dehydrogenase
2. yfmS (BSU_07360): soluble chemotaxis receptor

Sigma factor: sigD
